Equation: 19-(4-hydroxyphenyl)nonadecanoyl-[(phenol)carboxyphthiodiolenone synthase] + 2 (S)-methylmalonyl-CoA + 3 malonyl-CoA + 5 NADPH + 10 H(+) = C37-(phenol)carboxyphthiodiolenone-[(phenol)carboxyphthiodiolenone synthase] + 5 CO2 + 5 NADP(+) + 5 CoA + 2 H2O
Participants:
- 19-(4-hydroxyphenyl)nonadecanoyl-[(phenol)carboxyphthiodiolenone synthase]: GENERIC:14273; reactive part O-(S-19-(4-hydroxyphenyl)-nonadecanoylpantetheine-4'-phosphoryl)serine residue (CHEBI:133301)
- 2 x (S)-methylmalonyl-CoA [(S)-methylmalonyl-CoA(5−)]: CHEBI:57327; formula C25H35N7O19P3S, charge -5; SMILES C[C@@H](C(=O)[O-])C(=O)SCCNC(=O)CCNC(=O)[C@H](O)C(C)(C)COP(=O)([O-])OP(=O)([O-])OC[C@H]1O[C@@H](n2cnc3c(N)ncnc32)[C@H](O)[C@@H]1OP(=O)([O-])[O-]
- 3 x malonyl-CoA [malonyl-CoA(5−)]: CHEBI:57384; formula C24H33N7O19P3S, charge -5; SMILES CC(C)(COP(=O)([O-])OP(=O)([O-])OC[C@H]1O[C@@H](n2cnc3c(N)ncnc32)[C@H](O)[C@@H]1OP(=O)([O-])[O-])[C@@H](O)C(=O)NCCC(=O)NCCSC(=O)CC(=O)[O-]
- 5 x NADPH [NADPH(4−)]: CHEBI:57783; formula C21H26N7O17P3, charge -4; SMILES NC(=O)C1=CN([C@@H]2O[C@H](COP(=O)([O-])OP(=O)([O-])OC[C@H]3O[C@@H](n4cnc5c(N)ncnc54)[C@H](OP(=O)([O-])[O-])[C@@H]3O)[C@@H](O)[C@H]2O)C=CC1
- 10 x H(+) [hydron]: CHEBI:15378; formula H, charge 1; SMILES [H+]
- C37-(phenol)carboxyphthiodiolenone-[(phenol)carboxyphthiodiolenone synthase]: GENERIC:14990; reactive part O-(S-C37-(phenol)carboxyphthiodiolenoneylpantetheine-4'-phosphoryl)-L-serine residue (CHEBI:142260)
- 5 x CO2 [carbon dioxide]: CHEBI:16526; formula CO2, charge 0; SMILES O=C=O
- 5 x NADP(+) [NADP(3−)]: CHEBI:58349; formula C21H25N7O17P3, charge -3; SMILES NC(=O)c1ccc[n+]([C@@H]2O[C@H](COP(=O)([O-])OP(=O)([O-])OC[C@H]3O[C@@H](n4cnc5c(N)ncnc54)[C@H](OP(=O)([O-])[O-])[C@@H]3O)[C@@H](O)[C@H]2O)c1
- 5 x CoA [coenzyme A(4−)]: CHEBI:57287; formula C21H32N7O16P3S, charge -4; SMILES CC(C)(COP(=O)([O-])OP(=O)([O-])OC[C@H]1O[C@@H](n2cnc3c(N)ncnc32)[C@H](O)[C@@H]1OP(=O)([O-])[O-])[C@@H](O)C(=O)NCCC(=O)NCCS
- 2 x H2O [water]: CHEBI:15377; formula H2O, charge 0; SMILES O
Reaction SMILES (left to right): *N[C@@H](COP(=O)([O-])OCC(C)(C)[C@@H](O)C(=O)NCCC(=O)NCCSC(=O)CCCCCCCCCCCCCCCCCCC1=CC=C(O)C=C1)C(*)=O.C[C@@H](C(=O)[O-])C(=O)SCCNC(=O)CCNC(=O)[C@H](O)C(C)(C)COP(=O)([O-])OP(=O)([O-])OC[C@H]1O[C@@H](N2C=NC3=C2N=CN=C3N)[C@H](O)[C@@H]1OP(=O)([O-])[O-].C[C@@H](C(=O)[O-])C(=O)SCCNC(=O)CCNC(=O)[C@H](O)C(C)(C)COP(=O)([O-])OP(=O)([O-])OC[C@H]1O[C@@H](N2C=NC3=C2N=CN=C3N)[C@H](O)[C@@H]1OP(=O)([O-])[O-].CC(C)(COP(=O)([O-])OP(=O)([O-])OC[C@H]1O[C@@H](N2C=NC3=C2N=CN=C3N)[C@H](O)[C@@H]1OP(=O)([O-])[O-])[C@@H](O)C(=O)NCCC(=O)NCCSC(=O)CC(=O)[O-].CC(C)(COP(=O)([O-])OP(=O)([O-])OC[C@H]1O[C@@H](N2C=NC3=C2N=CN=C3N)[C@H](O)[C@@H]1OP(=O)([O-])[O-])[C@@H](O)C(=O)NCCC(=O)NCCSC(=O)CC(=O)[O-].CC(C)(COP(=O)([O-])OP(=O)([O-])OC[C@H]1O[C@@H](N2C=NC3=C2N=CN=C3N)[C@H](O)[C@@H]1OP(=O)([O-])[O-])[C@@H](O)C(=O)NCCC(=O)NCCSC(=O)CC(=O)[O-].NC(=O)C1=CN([C@@H]2O[C@H](COP(=O)([O-])OP(=O)([O-])OC[C@H]3O[C@@H](N4C=NC5=C4N=CN=C5N)[C@H](OP(=O)([O-])[O-])[C@@H]3O)[C@@H](O)[C@H]2O)C=CC1.NC(=O)C1=CN([C@@H]2O[C@H](COP(=O)([O-])OP(=O)([O-])OC[C@H]3O[C@@H](N4C=NC5=C4N=CN=C5N)[C@H](OP(=O)([O-])[O-])[C@@H]3O)[C@@H](O)[C@H]2O)C=CC1.NC(=O)C1=CN([C@@H]2O[C@H](COP(=O)([O-])OP(=O)([O-])OC[C@H]3O[C@@H](N4C=NC5=C4N=CN=C5N)[C@H](OP(=O)([O-])[O-])[C@@H]3O)[C@@H](O)[C@H]2O)C=CC1.NC(=O)C1=CN([C@@H]2O[C@H](COP(=O)([O-])OP(=O)([O-])OC[C@H]3O[C@@H](N4C=NC5=C4N=CN=C5N)[C@H](OP(=O)([O-])[O-])[C@@H]3O)[C@@H](O)[C@H]2O)C=CC1.NC(=O)C1=CN([C@@H]2O[C@H](COP(=O)([O-])OP(=O)([O-])OC[C@H]3O[C@@H](N4C=NC5=C4N=CN=C5N)[C@H](OP(=O)([O-])[O-])[C@@H]3O)[C@@H](O)[C@H]2O)C=CC1.[H+].[H+].[H+].[H+].[H+].[H+].[H+].[H+].[H+].[H+]>>*N[C@@H](COP(=O)([O-])OCC(C)(C)[C@@H](O)C(=O)NCCC(=O)NCCSC(=O)C(C)C(=O)/C(C)=C/CCC[C@@H](O)C[C@H](O)CCCCCCCCCCCCCCCCCCC1=CC=C(O)C=C1)C(*)=O.O=C=O.O=C=O.O=C=O.O=C=O.O=C=O.NC(=O)C1=CC=C[N+]([C@@H]2O[C@H](COP(=O)([O-])OP(=O)([O-])OC[C@H]3O[C@@H](N4C=NC5=C4N=CN=C5N)[C@H](OP(=O)([O-])[O-])[C@@H]3O)[C@@H](O)[C@H]2O)=C1.NC(=O)C1=CC=C[N+]([C@@H]2O[C@H](COP(=O)([O-])OP(=O)([O-])OC[C@H]3O[C@@H](N4C=NC5=C4N=CN=C5N)[C@H](OP(=O)([O-])[O-])[C@@H]3O)[C@@H](O)[C@H]2O)=C1.NC(=O)C1=CC=C[N+]([C@@H]2O[C@H](COP(=O)([O-])OP(=O)([O-])OC[C@H]3O[C@@H](N4C=NC5=C4N=CN=C5N)[C@H](OP(=O)([O-])[O-])[C@@H]3O)[C@@H](O)[C@H]2O)=C1.NC(=O)C1=CC=C[N+]([C@@H]2O[C@H](COP(=O)([O-])OP(=O)([O-])OC[C@H]3O[C@@H](N4C=NC5=C4N=CN=C5N)[C@H](OP(=O)([O-])[O-])[C@@H]3O)[C@@H](O)[C@H]2O)=C1.NC(=O)C1=CC=C[N+]([C@@H]2O[C@H](COP(=O)([O-])OP(=O)([O-])OC[C@H]3O[C@@H](N4C=NC5=C4N=CN=C5N)[C@H](OP(=O)([O-])[O-])[C@@H]3O)[C@@H](O)[C@H]2O)=C1.CC(C)(COP(=O)([O-])OP(=O)([O-])OC[C@H]1O[C@@H](N2C=NC3=C2N=CN=C3N)[C@H](O)[C@@H]1OP(=O)([O-])[O-])[C@@H](O)C(=O)NCCC(=O)NCCS.CC(C)(COP(=O)([O-])OP(=O)([O-])OC[C@H]1O[C@@H](N2C=NC3=C2N=CN=C3N)[C@H](O)[C@@H]1OP(=O)([O-])[O-])[C@@H](O)C(=O)NCCC(=O)NCCS.CC(C)(COP(=O)([O-])OP(=O)([O-])OC[C@H]1O[C@@H](N2C=NC3=C2N=CN=C3N)[C@H](O)[C@@H]1OP(=O)([O-])[O-])[C@@H](O)C(=O)NCCC(=O)NCCS.CC(C)(COP(=O)([O-])OP(=O)([O-])OC[C@H]1O[C@@H](N2C=NC3=C2N=CN=C3N)[C@H](O)[C@@H]1OP(=O)([O-])[O-])[C@@H](O)C(=O)NCCC(=O)NCCS.CC(C)(COP(=O)([O-])OP(=O)([O-])OC[C@H]1O[C@@H](N2C=NC3=C2N=CN=C3N)[C@H](O)[C@@H]1OP(=O)([O-])[O-])[C@@H](O)C(=O)NCCC(=O)NCCS.[H]O[H].[H]O[H]
Status: approved, chemically balanced.

Enzymes curated in Swiss-Prot (14 proteins, 3 organisms):
- Mycobacterium tuberculosis (strain ATCC 25618 / H37Rv): ppsC (P96202; experimental; PMID:15749014, PMID:20553505); ppsE (P9WQE1; experimental; PMID:15749014, PMID:20553505); ppsD (P9WQE3; experimental; PMID:15749014, PMID:20553505); ppsB (P9WQE5; experimental; PMID:15749014, PMID:20553505); ppsA (P9WQE7; experimental; PMID:15749014, PMID:20553505)
- Mycobacterium bovis (strain ATCC BAA-935 / AF2122/97): ppsE (Q7TXL6; by similarity); ppsD (Q7TXL7; by similarity); ppsC (Q7TXL8; by similarity); ppsB (Q7TXL9; by similarity); ppsA (Q7TXM0; by similarity)
- Mycobacterium tuberculosis (strain CDC 1551 / Oshkosh): ppsE (P9WQE0; by similarity); ppsD (P9WQE2; by similarity); ppsB (P9WQE4; by similarity); ppsA (P9WQE6; by similarity)

Literature: PMID:15668773, PMID:15749014

Enzyme classification: EC 2.3.1.292, (phenol)carboxyphthiodiolenone synthase
Cross-references: MetaCyc RXN-17246
Rhea entry RHEA:57760.
